Reaction catalysed:
- L-seryl-[receptor-protein] + ATP = O-phospho-L-seryl-[receptor-protein] + ADP + H(+)
- L-threonyl-[receptor-protein] + ATP = O-phospho-L-threonyl-[receptor-protein] + ADP + H(+)
Rhea reactions: L-seryl-[receptor-protein] + ATP = O-phospho-L-seryl-[receptor-protein] + ADP + H(+) (RHEA:18673); L-threonyl-[receptor-protein] + ATP = O-phospho-L-threonyl-[receptor-protein] + ADP + H(+) (RHEA:44880)
Cofactors recorded on its proteins: Mg(2+) (50), Mn(2+) (50)

Swiss-Prot proteins (56 in 12 organisms):
- Bos taurus (Bovine): ACVR1 (Q28041), ACVR2A (Q28043), ACVR2B (Q95126), TGFBR1 (O46680)
- Caenorhabditis elegans: daf-1 (P20792), daf-4 (P50488), sma-6 (Q09488)
- Drosophila melanogaster (Fruit fly): put (Q24468), babo (A1Z7L8)
- Gallus gallus (Chicken): ACVR1 (Q90ZK6), ACVR2A (Q90669), ACVR2B (Q90670), BMPR1B (Q05438), TGFBR2 (Q90999)
- Homo sapiens (Human): ACVR1B (P36896), ACVR1C (Q8NER5), ACVRL1 (P37023), ACVR1 (Q04771), AMHR2 (Q16671), ACVR2A (P27037), ACVR2B (Q13705), BMPR2 (Q13873), BMPR1A (P36894), BMPR1B (O00238), TGFBR1 (P36897), TGFBR2 (P37173)
- Mus musculus (Mouse): Acvr1b (Q61271), Acvr1c (Q8K348), Acvrl1 (Q61288), Acvr1 (P37172), Amhr2 (Q8K592), Acvr2a (P27038), Acvr2b (P27040), Bmpr2 (O35607), Bmpr1a (P36895), Bmpr1b (P36898), Tgfbr1 (Q64729), Tgfbr2 (Q62312)
- Oryctolagus cuniculus (Rabbit): AMHR2 (Q28616)
- Ovis aries (Sheep): ACVR2A (Q28560)
- Pongo abelii (Sumatran orangutan) (Pongo pygmaeus abelii): ACVRL1 (Q5RAN0)
- Rattus norvegicus (Rat): Acvr1b (P80202), Acvr1c (P70539), Acvrl1 (P80203), Acvr1 (P80201), Amhr2 (Q62893), Acvr2a (P38444), Acvr2b (P38445), Bmpr1a (Q78EA7), Tgfbr1 (P80204), Tgfbr2 (P38438)
- Sus scrofa (Pig): ACVR2B (Q66T47), TGFBR1 (Q5CD18), TGFBR2 (P38551)
- Xenopus laevis (African clawed frog): acvr2a (P27039), acvr2b (P27041)

This is EC 2.7.11.30, receptor protein serine/threonine kinase.
Other names: activin receptor kinase; receptor serine/threonine protein kinase; receptor type II serine/threonine protein kinase; receptor type I serine/threonine protein kinase; TGF-beta kinase
Class: Transferases (EC 2.-.-.-) > Transferring phosphorus-containing groups (EC 2.7.-.-) > Protein-serine/threonine kinases (EC 2.7.11.-)
Comments:
- The transforming growth factor beta (TGF-beta) family of cytokines regulates cell proliferation, differentiation, recognition and death.
- Signaling occurs by the binding of ligand to the type II receptor, which is the constitutively active kinase.
- Bound TGF-beta is then recognized by receptor I, which is phosphorylated and can propagate the signal to downstream substrates.
- Formerly EC 2.7.1.37.
